Organism: Homo sapiens

Complexes listed under this subunit:
- [this subunit] x2 [PDB; PDB:1xml, PDB:3bl9, PDB:4qeb, PDB:4qdv, PDB:4qde, PDB:1st0, PDB:5osy, PDB:3bl7]

Subunit: DCPS